VV21354 - Vibrionales
Vibrionales, RegPrecise 3

Biological process: Metabolite transport
Regulator family: GntR/MocR
Regulator type: Transcription factor
Genomes: Vibrio vulnificus CMCP6 (1 genes); Vibrio angustum S14 (1 genes); Vibrio splendidus LGP32 (1 genes)
Most common sites: AACTGTACTGG-(19)-ATCTGTACCGT, ACCTGTATTGG-(19)-ATCTGTATTGG, AACTGTACTGG-(19)-ATCTGTACTGG

Regulated gene orthologs, most conserved first:
- PF00892 (Permease of the drug/metabolite transporter (DMT) superfamily): 2 of 3 genomes (VV21355, VS_1722)
